Transcription factor: Myb (Myb proto-oncogene, transcription factor)
Species: Mus musculus
Database: TRRUST v2
Content: regulatory links found by sentence-based text mining and checked by hand

Activated targets (6):
- Anpep (alanyl aminopeptidase, membrane): PMID 9786929
- Gstm2 (glutathione S-transferase, mu 2): PMID 14576818
- H2az1 (H2A.Z variant histone 1): PMID 17931383
- Igfbp5 (insulin-like growth factor binding protein 5): PMID 11973331
- Kit (Kit proto-oncogene receptor tyrosine kinase): PMID 9416832, 9490676
- Ptgs2 (prostaglandin-endoperoxide synthase 2): PMID 14552705

Repressed targets (3):
- Cdkn1a (cyclin dependent kinase inhibitor 1A): PMID 8616838
- Csf1r (colony stimulating factor 1 receptor): PMID 7964503
- Csf3r (colony stimulating factor 3 receptor): PMID 7964503

Targets, direction not stated (8):
- Myc (Myc proto-oncogene, bHLH transcription factor): PMID 19609274
- Nol3 (nucleolar protein 3 (apoptosis repressor with CARD domain)): PMID 19609274
- Ppm1a (protein phosphatase 1A, magnesium dependent, alpha isoform): PMID 10964515
- Prtn3 (proteinase 3): PMID 10677505
- Rag2 (recombination activating gene 2): PMID 12044781
- Rara (retinoic acid receptor, alpha): PMID 9576918
- Rfx2 (regulatory factor X, 2 (influences HLA class II expression)): PMID 20003220
- Snai2 (snail family zinc finger 2): PMID 20622260
